Pelargonidin (cpd03501) in ModelSEED biochemistry

formula C15H10O5, charge 0, mass 268.0; SMILES [O-]c1cc2c(O)cc(O)cc2[o+]c1-c1ccc(O)cc1; InChIKey XVFMGWDSJLBXDZ-UHFFFAOYSA-N

Synonyms: 1-Benzopyrylium, 3,5,7-trihydroxy-2-(4-hydroxyphenyl)-, chloride; 3,4',5,7-Tetrahydroxyflavylium chloride; 3,4',5,7-tetrahydroxyflavylium chloride; 3,5,7-Trihydroxy-2-(4-hydroxyphenil)-1-benzopyrylium chloride; 3,5,7-Trihydroxy-2-(4-hydroxyphenyl)benzopyrylium chloride; 3,5,7-trihydroxy-2-(4-hydroxyphenyl)benzopyrylium chloride; 7-hydroxy-2-(4-hydroxyphenyl)-1-benzopyran-1-ium-3,5-bis(olate); 7-hydroxy-2-(4-hydroxyphenyl)chromenium-3,5-bis(olate)

KEGG C05904; MetaCyc PELARGONIDIN-CMPD; ChEBI 144777

Formed in:
- O2 + 2-Oxoglutarate + cis-3,4-Leucopelargonidin => 2 H2O + CO2 + Succinate + Pelargonidin (rxn02979, EC 1.14.11.-, 1.14.11.19)
- 2 NADP + epi-Afzelechin <=> 2 NADPH + 2 H+ + Pelargonidin (rxn11670, EC 1.3.1.77)
- O2 + 2-Oxoglutarate + cis-3,4-Leucopelargonidin => CO2 + Succinate + Pelargonidin (rxn30725)
- O2 + 2-Oxoglutarate + cis-3,4-Leucopelargonidin => H2O + CO2 + Succinate + 3 H+ + Pelargonidin (rxn31448)
- 2 NAD + epi-Afzelechin <=> 2 NADH + 2 H+ + Pelargonidin (rxn35645, EC 1.3.1.77)
- 2 NADP + Afzelechin <=> 2 NADPH + 2 H+ + Pelargonidin (rxn35648, EC 1.3.1.77)
- 2 NAD + Afzelechin <=> 2 NADH + 2 H+ + Pelargonidin (rxn35649, EC 1.3.1.77)
- H+ + (4S)-2,3-dehydroleucopelargonidin <=> H2O + Pelargonidin (rxn42324)
- 2 NADP + (-)-afzelechin <=> 2 NADPH + 2 H+ + Pelargonidin (rxn47019)
- 2 NADP + (+)-epiafzelechin <=> 2 NADPH + 2 H+ + Pelargonidin (rxn48092)
Consumed in:
- UDP-glucose + Pelargonidin <=> UDP + H+ + Pelargonidin 3-glucoside (rxn04389, EC 2.4.1.115)
- 2 NADP + 6 H+ + Pelargonidin <=> 2 NADPH + epi-Afzelechin (rxn04396, EC 1.3.1.77)
- Pelargonidin + UDP-GLUCOSE <=> UDP + H+ + Pelargonidin 3-glucoside (rxn20506, EC 2.4.1.115)
- 4 H+ + Pelargonidin <=> epi-Afzelechin (rxn21055, EC 1.3.1.77)
- NADPH + 3 H+ + Pelargonidin <=> NADP + epi-Afzelechin (rxn31511)